CSF2RB+IL3RA
Organism: Homo sapiens
Identifier: complex of P26951_P32927

Regulation collected from pathway and interaction resources:
- IL3 (Interleukin-3) acts on CSF2RB+IL3RA [CellChatDB, CellPhoneDB, DLRP, Guide2Pharma, HPMR, ICELLNET; PMID 11700046, 8649415, 9278420, 1833064]

Intercellular roles and location: cell surface, extracellular, plasma membrane, plasma membrane transmembrane, receptor, transmembrane